Lovastatin nonaketide synthase, enoyl reductase component lovC (gene LOVC, UniProt Q0C8M1, HMDBP13617); also called Lovastatin biosynthesis cluster protein C, Trans-enoyl reductase lovC

Organism: Aspergillus terreus NIH2624
EC: 2.3.1.161
Specific function: Trans-enoyl reductase; part of the gene cluster that mediates the biosynthesis of lovastatin (also known as mevinolin, mevacor or monacolin K), a hypolipidemic inhibitor of (3S)-hydroxymethylglutaryl-coenzyme A (HMG-CoA) reductase (HMGR) (PubMed:10334994, PubMed:12929390, PubMed:21495633). The first step in the biosynthesis of lovastatin is the production of dihydromonacolin L acid by the lovastatin nonaketide synthase lovB and the trans-acting enoyl reductase lovC via condensation of one acetyl-CoA unit and 8 malonyl-CoA units (PubMed:10334994, PubMed:10381407, PubMed:19900898, PubMed:22733743). Dihydromonacolin L acid is released from lovB by the thioesterase lovG (PubMed:23653178). Next, dihydromonacolin L acid is oxidized by the dihydromonacolin L monooxygenase lovA twice to form monacolin J acid (PubMed:12929390, PubMed:21495633). The 2-methylbutyrate moiety of lovastatin is synthesized by the lovastatin diketide synthase lovF via condensation of one acetyl-CoA unit and one malonyl-CoA unit (PubMed:19530726, PubMed:21069965). Finally, the covalent attachment of this moiety to monacolin J acid is catalyzed by the transesterase lovD to yield lovastatin (PubMed:10334994, PubMed:17113998, PubMed:18988191, PubMed:19875080, PubMed:24727900). LovD has broad substrate specificity and can also convert monacolin J to simvastatin using alpha-dimethylbutanoyl-S-methyl-3-mercaptopropionate (DMB-S-MMP) as the thioester acyl donor, and can also catalyze the reverse reaction and function as hydrolase in vitro (PubMed:19875080). LovD has much higher activity with LovF-bound 2-methylbutanoate than with free diketide substrates (PubMed:21069965).
Domains: ADH_N (PF08240)

Associated metabolites:
HMG-CoA

Pathways:
lovastatin biosynthesis

Gene Ontology:
Molecular function: lovastatin nonaketide synthase activity; oxidoreductase activity; nucleotide binding

References:
PMID 10334994, PMID 6933445, PMID 10381407, PMID 12929390, PMID 17113998, PMID 18988191, PMID 19875080, PMID 19530726, PMID 19900898, PMID 21069965, PMID 21495633, PMID 23653178, PMID 29236027, PMID 29932104, PMID 22733743, PMID 24727900